Reaction: H(+) (MNXM1) [side 1] + ADP (MNXM40333) [side 1] + 5alpha-pregnane-3,20-dione (MNXM726449) [side 2] + phosphate (MNXM9) [side 1] = ATP (MNXM3) [side 1] + 5alpha-pregnane-3,20-dione (MNXM726449) [side 1] + H2O (WATER) [side 1]
Mass and charge balanced. Transport between compartments.
Compounds:
- H(+) (MNXM1; mnx:PROTON), H, charge 1, SMILES [H+]
- ADP (MNXM40333; chebi:456216), C10H12N5O10P2, charge -3, SMILES NC1=NC=NC2=C1N=CN2[C@@H]1O[C@H](COP(=O)([O-])OP(=O)([O-])[O-])[C@@H](O)[C@H]1O
- 5alpha-pregnane-3,20-dione (MNXM726449; chebi:28952), C21H32O2, charge 0, SMILES CC(=O)[C@H]1CC[C@H]2[C@@H]3CC[C@H]4CC(=O)CC[C@]4(C)[C@H]3CC[C@]12C
- phosphate (MNXM9; chebi:43474), HO4P, charge -2, SMILES [H]OP(=O)([O-])[O-]
- ATP (MNXM3; chebi:30616), C10H12N5O13P3, charge -4, SMILES NC1=NC=NC2=C1N=CN2[C@@H]1O[C@H](COP(=O)([O-])OP(=O)([O-])OP(=O)([O-])[O-])[C@@H](O)[C@H]1O
- H2O (WATER; mnx:WATER), H2O, charge 0, SMILES [H]O[H]

The same reaction in each source database:
- BiGG: ADP C10H12N5O10P2 [cytosol] + H+ [cytosol] + Phosphate [cytosol] + 5alpha-Pregnane-3,20-dione [extracellular] = ATP C10H12N5O13P3 [cytosol] + H2O H2O [cytosol] + 5alpha-Pregnane-3,20-dione [cytosol]
- VMH: Water [cytosol] + ATP [cytosol] + 5alpha-Pregnane-3,20-dione [cytosol] => h [cytosol] + ADP [cytosol] + hydrogenphosphate [cytosol] + 5alpha-Pregnane-3,20-dione [extracellular]

Names: Transport of 5Alpha-Pregnane-3, 20-Dione, Extracellular

Source identifiers: BiGG C03681te, VMH C03681te
MetaNetX MNXR154940
